Unified approach for divergent synthesis of contiguous stereodiads employing a small boronyl group
A unified approach for divergent synthesis of contiguous stereodiads employing a small boronyl group. Miao Zhan, et al. Nat Commun. 2020;11:792. PMC7005891, F3

The favored pathway is labeled by solid lines. The values given in kcal/mol are the relative free energies calculated by the M06-2X/6-311 + G(d,p)//B3LYP/6-31 G(d) method in THF solvent.
